Possible Mus musculus genes, matched automatically to the figure's text: Acc, Cpt1a, Triobp

Caption: Schematic representation of the tumor-promoting activity of nucleated erythroid cells. Nucleated erythroid cells promote tumor angiogenesis (vascular growth) through the secretion of vascular endothelial growth factor (VEGF). By producing reactive oxygen species (ROS), transforming growth factor (TGF-β), interleukin 10 (IL-10), and expressing programmed death-ligand 1 (PD-L1), nucleated erythroid cells decrease anti-tumor immune response (T-cell suppression). Released ROS also contribute to antiangiogenic drug resistance via regulating lipid metabolism (through AMP-activated protein kinase (AMPK)-acetyl CoA carboxylase (ACC)-carnitine palmitoyl transferase 1 (CPT1A) pathway) and induce cancer-associated adipocytes to feed tumor with free fatty acids (FFA). By releasing a neurotrophic peptide—artemin, nucleated erythroid cells promote tumor proliferation (MAPK signaling pathway), invasion (stimulate expression of TRIOBP and integrin beta5 through PI-3K and p38 signaling pathway), migration (Akt/PKB signaling pathway), and survival (anti-apoptotic effect through ERK activation and phosphorylation of caspase-9). Abbreviations: MAPK, mitogen activated protein kinase; TRIOBP, TRIO and F-actin Binding Protein; PI-3K, phosphatidylinositol 3-kinase; PKB, protein kinase B; ERK, extracellular signal-regulated kinase. Created with BioRender.com.
Paper: Targeting Stress Erythropoiesis Pathways in Cancer. Sanja Vignjević Petrinović, et al. Front Physiol. 2022;13:844042. PMC9174937, F2
Pathway figure: Targeting Stress Erythropoiesis Pathways in Cancer
